MNXR97058: Cytidylate kinase (CMP,UTP)

Reaction: UTP + CMP = UDP + CDP
Mass and charge balanced.
Compounds:
- UTP (MNXM1101474; chebi:46398), C9H11N2O15P3, charge -4, SMILES O=C1C=CN([C@@H]2O[C@H](COP(=O)([O-])OP(=O)([O-])OP(=O)([O-])[O-])[C@@H](O)[C@H]2O)C(=O)N1
- CMP (MNXM1103302; chebi:60377), C9H12N3O8P, charge -2, SMILES NC1=NC(=O)N([C@@H]2O[C@H](COP(=O)([O-])[O-])[C@@H](O)[C@H]2O)C=C1
- UDP (MNXM1102128; chebi:58223), C9H11N2O12P2, charge -3, SMILES O=C1C=CN([C@@H]2O[C@H](COP(=O)([O-])OP(=O)([O-])[O-])[C@@H](O)[C@H]2O)C(=O)N1
- CDP (MNXM1102191; chebi:58069), C9H12N3O11P2, charge -3, SMILES NC1=NC(=O)N([C@@H]2O[C@H](COP(=O)([O-])OP(=O)([O-])[O-])[C@@H](O)[C@H]2O)C=C1

The same reaction in each source database:
- BiGG CYTK7 (Cytidylate kinase (CMP,UTP)): CDP C9H12N3O11P2 + UDP C9H11N2O12P2 = CMP C9H12N3O8P + UTP C9H11N2O15P3
- BiGG CYTK7n (Cytidylate kinase (CMP,UTP),nuclear): CDP C9H12N3O11P2 + UDP C9H11N2O12P2 = CMP C9H12N3O8P + UTP C9H11N2O15P3
- VMH CYTK7: CMP + UTP => UDP + CDP
- VMH CYTK7n: CMP + UTP => CDP + UDP
